# Cyanazine
KEGG compound C14299

## Properties
* Formula: C9H13ClN6
* Exact mass: 240.089
* Mol weight: 240.6927

## Classification
* Pesticides > Pesticides > Herbicides > Triazine herbicides

## Cross-references
* CAS: 21725-46-2
* PubChem: 17395299
* ChEBI: 38069
* NIKKAJI: J3.465G
